Riboflavin biosynthesis in Polaromonas sp. (strain JS666 / ATCC BAA-500)

Class: Cofactor biosynthesis

Sub-pathway: riboflavin from 2-hydroxy-3-oxobutyl phosphate and 5-amino-6-(D-ribitylamino)uracil
Step 1 of 2: 6,7-dimethyl-8-ribityllumazine synthase, gene ribH (Bpro_2886), UniProt Q129J1, EC 2.5.1.78
  (2S)-2-hydroxy-3-oxobutyl phosphate + 5-amino-6-(D-ribitylamino)uracil = 6,7-dimethyl-8-(1-D-ribityl)lumazine + phosphate + 2 H2O + H(+) [RHEA:26152]
  Function: Catalyzes the formation of 6,7-dimethyl-8-ribityllumazine by condensation of 5-amino-6-(D-ribitylamino)uracil with 3,4-dihydroxy-2-butanone 4-phosphate. This is the penultimate step in the biosynthesis of riboflavin.
  Evidence for the pathway: by sequence model
